Relations of Homo sapiens PROM1 in Comparative Toxicogenomics Database, through Pathway Commons
Gene-to-gene relations here were derived automatically, often by joining two papers through a shared chemical. They need not mean that one gene acts on the other.

PROM1 changes the state of STAT3.
PROM1 controls expression of HES1; SNAI1.
PROM1 has its expression controlled by CTNNB1; EPAS1 [PMID 25805230]; HIF1A [PMID 25805230]; HOTAIR [PMID 25447409]; NEAT1 [PMID 30291867]; NOG [PMID 27188386]; PPARA [PMID 19710929]; SOX2 [PMID 29396848]; TWIST1 [PMID 30421542]; WWTR1 [PMID 33539684]; YAP1 [PMID 33405312].
PROM1 is affected by (20S)-ginsenoside Rg3 [PMID 31916386]; (S)-naringenin [PMID 27468969]; 5-aza-2'-deoxycytidine [PMID 18679414, 18829568]; 5-fluorouracil [PMID 15352031]; Aflatoxin B2 alpha [PMID 30157460]; Antrocin [PMID 36565974]; Arsenic Trioxide [PMID 21788103, 23832679, 24685274, 29396848, 30748021, 33634982]; Copper [PMID 20971185]; N-methyl-4-phenylpyridinium [PMID 24810058]; N-nitrosodimethylamine [PMID 17547211]; Triptolide [PMID 24842335]; actinomycin D [PMID 31226288]; apigenin [PMID 27468969]; auramine O [PMID 28722353]; azathioprine [PMID 22623647]; benzo[a]pyrene [PMID 27901495, 30157460]; birabresib [PMID 33806232]; butane-2,3-dione [PMID 30710127]; butyric acid [PMID 26305601]; caffeine [PMID 35688186]; ciprofloxacin [PMID 26947806]; cisplatin [PMID 20705681, 21342274, 21618587, 21788103, 30871063]; cobalt dichloride [PMID 24842335]; copper(II) sulfate [PMID 19549813]; crizotinib [PMID 22973962].
PROM1 is affected by curcumin [PMID 33539684]; cyclosporin A [PMID 19770486, 21632981, 25562108, 27989131]; diallyl trisulfide [PMID 29626521]; dichloroacetic acid [PMID 33405312]; dioxygen [PMID 18985161, 23725749, 26516004]; dorsomorphin [PMID 27188386]; eckol [PMID 21514314]; ethyl methanesulfonate [PMID 23649840]; fisetin [PMID 30802432]; irinotecan [PMID 15956246]; melatonin [PMID 30421542]; methapyrilene [PMID 28935588]; methyl methanesulfonate [PMID 23649840]; paclitaxel [PMID 20705681]; pentane-2,3-dione [PMID 30710127]; pesticide [PMID 30248838]; phenylmercury acetate [PMID 26272509, 27188386]; pirinixic acid [PMID 19710929]; proanthocyanidin [PMID 37551626]; progesterone [PMID 20864642, 22238285]; quercetin [PMID 21632981, 27468969]; rotenone [PMID 18985161, 29955902]; silver molecular entity [PMID 29703973]; sodium arsenite [PMID 23137061, 29301061, 31120745]; sunitinib [PMID 31533062].
PROM1 is affected by tris(2-butoxyethyl) phosphate [PMID 29024780]; urethane [PMID 28818685]; valproic acid [PMID 17292431, 18679414, 24383497, 24935251, 25979313, 28693025 and 1 more]; zoledronic acid [PMID 24714768].